Organism: Buchnera aphidicola subsp. Schlechtendalia chinensis

Sub-pathway: L-histidine from 5-phospho-alpha-D-ribose 1-diphosphate
Step 1 of 9: ATP phosphoribosyltransferase, gene hisG, UniProt Q9RQ86, EC 2.4.2.17
  1-(5-phospho-beta-D-ribosyl)-ATP + diphosphate = 5-phospho-alpha-D-ribose 1-diphosphate + ATP [RHEA:18473]
  Cofactors: Mg(2+)
  Regulation: Feedback inhibited by histidine.
  Location: Cytoplasm
  Evidence for the pathway: by sequence model
Step 5 of 9: Imidazole glycerol phosphate synthase subunit HisH, gene hisH, UniProt Q84I54, EC 4.3.2.10, 3.5.1.2
  5-[(5-phospho-1-deoxy-D-ribulos-1-ylimino)methylamino]-1-(5-phospho-beta-D-ribosyl)imidazole-4-carboxamide + L-glutamine = D-erythro-1-(imidazol-4-yl)glycerol 3-phosphate + 5-amino-1-(5-phospho-beta-D-ribosyl)imidazole-4-carboxamide + L-glutamate + H(+) [RHEA:24793]
  L-glutamine + H2O = L-glutamate + NH4(+) [RHEA:15889]
  Location: Cytoplasm
Step 7 of 9: Histidinol-phosphate aminotransferase, gene hisC, UniProt Q84I51, EC 2.6.1.9
  L-histidinol phosphate + 2-oxoglutarate = 3-(imidazol-4-yl)-2-oxopropyl phosphate + L-glutamate [RHEA:23744]
  Cofactors: pyridoxal 5'-phosphate
  Evidence for the pathway: by sequence model
Step 9 of 9: Histidinol dehydrogenase, gene hisD, UniProt Q9RQ85, EC 1.1.1.23
  L-histidinol + 2 NAD(+) + H2O = L-histidine + 2 NADH + 3 H(+) [RHEA:20641]
  Cofactors: Zn(2+)
  Function: Catalyzes the sequential NAD-dependent oxidations of L-histidinol to L-histidinaldehyde and then to L-histidine.

Pathway: L-histidine biosynthesis (amino-acid biosynthesis) in Buchnera aphidicola subsp. Schlechtendalia chinensis.
